Pathway: L-phenylalanine biosynthesis
Organism: Shigella flexneri

Class: Amino-acid biosynthesis

Sub-pathway: phenylpyruvate from prephenate
Step 1 of 1: Bifunctional chorismate mutase/prephenate dehydratase, gene pheA (SF2659), UniProt P0A9K0, EC 5.4.99.5, 4.2.1.51
  chorismate = prephenate [RHEA:13897]
  prephenate + H(+) = 3-phenylpyruvate + CO2 + H2O [RHEA:21648]
  Location: Cytoplasm
  Function: Catalyzes the Claisen rearrangement of chorismate to prephenate and the decarboxylation/dehydration of prephenate to phenylpyruvate.
  Evidence for the pathway: by similarity
